Organisms with evidence: Campylobacter jejuni, Streptomyces coelicolor A3(2), Acidothermus cellulolyticus 11B, Thermus thermophilus HB8, Chlamydia trachomatis, Helicobacter pylori 26695, Helicobacter pylori, Halalkalibacterium halodurans C-125, Escherichia coli str. K-12 substr. MG1655
Source: MetaCyc
The source copy stores no step order; order and directions below are inferred from shared metabolites.

Reaction steps:
1. chorismate => 3-[(1-carboxyvinyl)oxy]benzoate + H2O (EC 4.2.1.151)
   enzyme: chorismate dehydratase [Campylobacter jejuni], encoded by mqnA2 (Q0P8X2)
   enzyme: chorismate dehydratase [Streptomyces coelicolor], encoded by mqnA (SCO4506)
   enzyme: chorismate dehydratase [Acidothermus cellulolyticus 11B], encoded by mqnA2 (A0LRH5)
2. S-adenosyl-L-methionine + 3-[(1-carboxyvinyl)oxy]benzoate + H2O => 6-amino-6-deoxyfutalosine + L-methionine + hydrogencarbonate + H+ (EC 2.5.1.120)
   enzyme: aminodeoxyfutalosine synthase [Thermus thermophilus], encoded by mqnE (TTHA0804); cofactors: a [4Fe-4S] iron-sulfur cluster
3. 6-amino-6-deoxyfutalosine + H2O => dehypoxanthine futalosine + adenine (EC 3.2.2.30)
   enzyme: aminodeoxyfutalosine nucleosidase [Chlamydia trachomatis], encoded by CT_263 (O84265)
   enzyme: 6-amino-6-deoxyfutalosine nucleosidase [Helicobacter pylori], encoded by mqnB (HP_0089)
   enzyme: aminodeoxyfutalosine nucleosidase [Campylobacter jejuni], encoded by pfs (Cj0117)
4. S-adenosyl-L-methionine + dehypoxanthine futalosine => cyclic dehypoxanthine futalosine + L-methionine + 5'-deoxyadenosine + H+ (EC 1.21.98.1)
   enzyme: dehypoxanthinylfutalosine cyclase [Campylobacter jejuni], encoded by mqnC (Q0PB51)
   enzyme: dehypoxanthinylfutalosine cyclase [Streptomyces coelicolor], encoded by mqnC (SCO4550); cofactors: a [4Fe-4S] iron-sulfur cluster
   enzyme: dehypoxanthinylfutalosine cyclase [Helicobacter pylori], encoded by mqnC (O25370)
   enzyme: dehypoxanthinylfutalosine cyclase [Bacillus halodurans], encoded by mqnC (BH3143); cofactors: a [4Fe-4S] iron-sulfur cluster
   enzyme: dehypoxanthinylfutalosine cyclase [Acidothermus cellulolyticus 11B], encoded by mqnC (A0LRH7)
5. cyclic dehypoxanthine futalosine => 1,4-dihydroxy-6-naphthoate + dihydroxyacetone (EC 4.1.99.M7)
   enzyme: 1,4-dihydroxy-6-naphthoate synthase [Streptomyces coelicolor], encoded by mqnD (SCO4326)
   enzyme: 1,4-dihydroxy-6-naphthoate synthase [Helicobacter pylori], encoded by mqnD (O24963)
6. (2E,6E)-farnesyl diphosphate + 5 isopentenyl diphosphate => all-trans-octaprenyl diphosphate + 5 diphosphate (EC 2.5.1.90)
   enzyme: all-trans-octaprenyl-diphosphate synthase [Escherichia coli], encoded by ispB (b3187); cofactors: Mg2+; located in cytosol
   enzyme: octaprenyl diphosphate synthase, gene not recorded (protein solanesyl diphosphate synthase monomer)
7. all-trans-octaprenyl diphosphate + 1,4-dihydroxy-6-naphthoate => 6-carboxy-2-demethylmenaquinol-8 + diphosphate (EC 2.5.1.M27)
   enzyme: 1,4-dihydroxy-6-naphthoate prenyltransferase, gene not recorded
   follows step 5
8. 6-carboxy-2-demethylmenaquinol-8 + H+ => demethylmenaquinol-8 + CO2 (EC 4.1.1.M24)
   enzyme: 6-carboxy-2-demethylmenaquinol decarboxylase, gene not recorded
9. S-adenosyl-L-methionine + demethylmenaquinol-8 => menaquinol-8 + H+ + S-adenosyl-L-homocysteine (EC 2.1.1.163)
   enzyme: demethylmenaquinone methyltransferase [Escherichia coli], encoded by ubiE (b3833); located in cytosol

Genes (10): mqnA2, mqnA, mqnE, CT_263, mqnB, pfs, mqnC, mqnD, ispB, ubiE

The pathway described above is: superpathway of menaquinol-8 biosynthesis III

Identifier: PWY-7992
Pathway class: Menaquinol Biosynthesis
Sub-pathways: demethylmenaquinol-8 biosynthesis II; 1,4-dihydroxy-6-naphthoate biosynthesis II
Expected taxonomic range: Bacteria
Key reactions: aminodeoxyfutalosine nucleosidase; aminodeoxyfutalosine nucleosidase
